Reaction: echinenone,donor:oxygen oxidoreductase (canthaxanthin-forming)
KEGG reaction R07563

[Equation]
Echinenone + 2 Reduced acceptor + 2 Oxygen <=> Canthaxanthin + 2 Acceptor + 3 H2O

[Compounds]
* H2O (C00001, H2O)
* Oxygen (C00007, O2)
* Acceptor (C00028)
* Reduced acceptor (C00030)
* Canthaxanthin (C08583, C40H52O2)
* Echinenone (C08592, C40H54O)

[Substrate-product pairs]
* Canthaxanthin / Echinenone (RC01900)

[Pathways]
* Carotenoid biosynthesis (map00906)
* Metabolic pathways (map01100)
* Biosynthesis of secondary metabolites (map01110)

[Modules]
* Astaxanthin biosynthesis, beta-carotene => astaxanthin (M01044)

[Enzymes]
* beta-carotene 4-ketolase (EC 1.14.99.63)

[Orthologs]
* beta-carotene/zeaxanthin 4-ketolase (crtW, BKT, K09836)
* beta-carotene 4-ketolase/3-hydroxylase (CRTS, ASY, K23037)

[Cross-references]
* RHEA: 55667
